Examination of Apoptosis Signaling in Pancreatic Cancer by Computational Signal Transduction Analysis
Examination of Apoptosis Signaling in Pancreatic Cancer by Computational Signal Transduction Analysis. Felix Rückert, et al. PLoS One. 2010;5(8):e12243. PMC2924379, Figure 2

The nodes in these graphs represent receptors, ligands, effectors, kinases and transcription factors, while each edge describes a relation between these species. In the upper part of the figure the direct apoptosis induction is shown (A), whereas in the lower part the modulation through gene expression is depicted (B). Black interactions signify known protein interactions from databases. For better view we did not display all of the 940 known interactions, please see for a list of all interactions. Blue edges signify computationally predicted interactions for all 103 apoptosis-associated genes with a high evidence level.

Candidate Homo sapiens genes, from OCR of the figure and alias matching: BID, BAD, HRK, BAX, BOK, BIK, CASP3, HTRA2, ENDOG, DIABLO, NAIP, XIAP, TRAF6, TRADD, FADD, CASP8
